Relations of Homo sapiens AMACR in HumanCyc, through Pathway Commons
The pairs below are inferred automatically from reactions and complexes. Any citations are for those, not for the pair itself.

AMACR catalyses a step that follows the step catalysed by SLC27A2 [PMID 7649182, 10198260, 10479480, 11060344, 11060359, 11356164]; SLC27A5 [PMID 7649182].
AMACR catalyses a step that precedes the step catalysed by ACOX2 [PMID 7649182, 8387517, 8943006, 9271077, 10655068, 10709654 and 6 more].
AMACR controls consumption of (25R)-3alpha,7alpha,12alpha-trihydroxy-5beta-cholestan-26-oyl-CoA(4-) [PMID 7649182]; (25R)-3alpha,7alpha-dihydroxy-5beta-cholestan-26-oyl-CoA(4-); (25S)-3alpha,7alpha,12alpha-trihydroxy-5beta-cholestan-26-oyl-CoA(4-) [PMID 7649182]; (25S)-3alpha,7alpha-Dihydroxy-5beta-cholestanoyl-CoA; (2R)-2-methylacyl-CoA [PMID 7649182]; (2S)-2-methylacyl-CoA [PMID 7649182].
AMACR controls production of (25R)-3alpha,7alpha,12alpha-trihydroxy-5beta-cholestan-26-oyl-CoA(4-) [PMID 7649182]; (25R)-3alpha,7alpha-dihydroxy-5beta-cholestan-26-oyl-CoA(4-); (25S)-3alpha,7alpha,12alpha-trihydroxy-5beta-cholestan-26-oyl-CoA(4-) [PMID 7649182]; (25S)-3alpha,7alpha-Dihydroxy-5beta-cholestanoyl-CoA; (2R)-2-methylacyl-CoA [PMID 7649182]; (2S)-2-methylacyl-CoA [PMID 7649182].